EC 3.1.26.13: retroviral ribonuclease H (BRENDA) (part 6 of 13)
Reaction: Endohydrolysis of RNA in RNA/DNA hybrids. Three different cleavage modes: 1. sequence-specific internal cleavage of RNA. Human immunodeficiency virus type 1 and Moloney murine leukemia virus enzymes prefer to cleave the RNA strand one nucleotide away from the RNA-DNA junction. 2. RNA 5'-end directed cleavage 13-19 nucleotides from the RNA end. 3. DNA 3'-end directed cleavage 15-20 nucleotides away from the primer terminus.

Inhibitors (-) (continued):
- identification and evaluation of thiocarbamate and triazole inhibitors targeting RNase H activity of HIV reverse transcriptase, overview; Human immunodeficiency virus 1 [Di Grandi 2010]
- L-708,906; Moloney murine leukemia virus [Billamboz 2011b]
- L-870,810; Moloney murine leukemia virus [Billamboz 2011b]
- lamivudine; Human immunodeficiency virus 1 [Singh 2010]
- lamivudine (a nucleoside reverse transcriptase inhibitor); Human immunodeficiency virus 1 [Delviks-Frankenberry 2010]
- loviride; Human immunodeficiency virus 1 [Singh 2010]
- manicol (source of manicol is the root bark of a rare Guyanan tree, Dulacia guianeinsis); Human immunodeficiency virus 1 [Murelli 2016]
- methyl 2-hydroxy-1,3-dioxo-1,2,3,4-tetrahydroisoquinoline-4-carboxylate; Human immunodeficiency virus 1 [Costi 2014]
- methyl 4'-(1-hydroxy-2,6-dioxo-1,2,3,6-tetrahydropyrimidine-4-carbonyl)-[1,10-biphenyl]-4-carboxylate; Human immunodeficiency virus 1 [Tang 2019]
- methyl 4,6-dihydroxy-2-methyl-5-oxocyclohepta-1,3,6-triene-1-carboxylate; Human immunodeficiency virus 1 [Murelli 2016]
- methyl 4-((4'-amino-[1,1'-biphenyl]-4-yl)amino)-1-hydroxy-2-oxo-1,2-dihydro-1,8-naphthyridine-3-carboxylate; Human immunodeficiency virus type 1 group M subtype B [Boyer 2018]
- methyl 4-(1-hydroxy-2,6-dioxo-1,2,3,6-tetrahydropyrimidine-4-carbonyl)benzoate; Human immunodeficiency virus 1 [Tang 2019]
- methyl 4-amino-1-hydroxy-2-oxo-1,2-dihydro-1,8-naphthyridine-3-carboxylate; Human immunodeficiency virus type 1 group M subtype B [Boyer 2018]
- methyl 7-bromo-4,6-dihydroxy-2-methyl-5-oxocyclohepta-1,3,6-triene-1-carboxylate; Human immunodeficiency virus 1 [Murelli 2016]
- Mn2+ (activation at 0.01-1 mM, inhibitory above); Moloney murine leukemia virus [Goedken 1999]
- N-(3-((2-fluorophenyl)carbamoyl)-5,6,7,8-tetrahydro-4H-cyclohepta[b]thiophen-2-yl)picolinamide; Human immunodeficiency virus type 1 group M subtype B [Corona 2016]
- N-(4-chlorobenzyl)-8-hydroxy-1,6-naphthyridine-7-carboxamide; Human immunodeficiency virus 1 [Velthuisen 2014]
- N-(pyridin-2-yl)-2-(thiophene-2-carboxamido)-5,6,7,8-tetrahydro-4H-cyclohepta[b]thiophene-3-carboxamide; Human immunodeficiency virus type 1 group M subtype B [Corona 2016]
- N-(pyridin-2-yl)-2-[2-(quinolin-6-yl)acetamido]-5,6,7,8-tetrahydro-4H-cyclohepta[b]thiophene-3-carboxamide; Human immunodeficiency virus type 1 group M subtype B [Corona 2016]
- NaCl (inhibits substrate binding by the enzyme, in the samples that are pretreated with DTT, the addition of salt strongly inhibits the reaction and completely eliminates off-register cleavage); Human immunodeficiency virus 1 [Figiel 2017]
- nevirapine; Human immunodeficiency virus 1 [Singh 2010]
- nevirapine (a non-nucleoside RT inhibitor, NNRTI, stronger effect of mutation N348I on RNase H susceptibility to nevirapine as compared with efavirenz); Human immunodeficiency virus 1 [Biondi 2010]
- nevirapine (a nonnucleoside reverse transcriptase inhibitor); Human immunodeficiency virus 1 [Delviks-Frankenberry 2010]
- nevirapine (a nonnucleoside reverse transcriptase inhibitor, NNRTI); Human immunodeficiency virus 1 [Su 2010]
- nevirapine (non-nucleoside RT inhibitors such as nevirapine interfere directly with the global hinge-bending mechanism that controls the cooperative motions of the p66 fingers and thumb subdomains. The net effect of nevirapine binding is to change the direction of domain movements rather than suppress their mobilities); Human immunodeficiency virus 1 [Temiz 2002]
- NSC727447; Human immunodeficiency virus type 1 group M subtype B [Corona 2016]
- NSC727447 (mutation T473C increases sensitivity of the enzyme for NSC727447 by 50fold); Human immunodeficiency virus 1 [Beilhartz 2010]
- P-thioguanylyl-(3'->5')-guanosine (50% inhibition of RNase H at 0.05 microM); Human immunodeficiency virus 1 [Allen 1996]
- pyrimidinol carboxylic acid; Human immunodeficiency virus 1 [Ilina 2012]
- raltegravir; Moloney murine leukemia virus, Human immunodeficiency virus 1 [Billamboz 2011b, Tang 2019]
- RDS1643 (RNase H inhibitor); Human immunodeficiency virus 1 [Ngoutane Mfopa 2018]
- stavudine; Human immunodeficiency virus 1 [Singh 2010]
- stavudine (a nucleoside reverse transcriptase inhibitor); Human immunodeficiency virus 1 [Delviks-Frankenberry 2010]
- tenofovir disoproxil (a nucleoside reverse transcriptase inhibitor); Human immunodeficiency virus 1 [Delviks-Frankenberry 2010]
- tetrahydroimidazo[4,5,1-jk][1,4]benzodiazepin-2(1H)-one; Human immunodeficiency virus 1 [Singh 2010]
- xylan polysulfate (more potent inhibitor of RNase H than of reverse transcriptase. 50% infective dose corresponds to 8 nM); Human immunodeficiency virus 1 [Moelling 1989]
- zalcitabine (a nucleoside reverse transcriptase inhibitor); Human immunodeficiency virus 1 [Delviks-Frankenberry 2010]
- zidovudine (a nucleoside reverse transcriptase inhibitor); Human immunodeficiency virus 1 [Delviks-Frankenberry 2010]

Ki:
- non competitive inhibition kinetics of alizarine derivatives, overview; Human immunodeficiency virus 1 [Esposito 2011]
- 0.00014 mM for beta-thujaplicinol (presence of Mg2+ and DNA:RNA hybrid, pH 8.0); Human immunodeficiency virus 1 [Himmel 2009]
- 0.0115 mM for 2'-deoxy-2'-fluoro-P-thioadenylyl-(3'->5')-N-[2-(4-nitrophenyl)ethyl]guanosine; Human immunodeficiency virus 1 [Allen 1996]

IC50:
- 0.000003 mM for 1-hydroxy-4-[[4-(quinolin-3-yl)phenyl]amino]pyrido[2,3-d]pyrimidin-2(1H)-one (pH and temperature not specified in the publication); Human immunodeficiency virus 1 [Ilina 2012]
- 0.000004 mM for 3-hydroxy-6-((4'-hydroxy-[1,1'-biphenyl]-4-yl)thio)pyrimidine-2,4(1H,3H)-dione (pH and temperature not specified in the publication); Human immunodeficiency virus 1 [Wang 2018a]
- 0.000004 mM for 6-((3',4'-dimethoxy-[1,10-biphenyl]-4-yl)thio)-3-hydroxypyrimidine-2,4(1H,3H)-dione (pH and temperature not specified in the publication); Human immunodeficiency virus 1 [Wang 2018a]
- 0.000004 mM for 6-((3'-fluoro-4'-methoxy-[1,1'-biphenyl]-4-yl)thio)-3-hydroxypyrimidine-2,4(1H,3H)-dione (pH and temperature not specified in the publication); Human immunodeficiency virus 1 [Wang 2018a]
- 0.000005 mM for 3-hydroxy-6-((3'-methoxy-[1,1'-biphenyl]-4-yl)thio)pyrimidine-2,4(1H,3H)-dione (pH and temperature not specified in the publication); Human immunodeficiency virus 1 [Wang 2018a]
- 0.000005 mM for 6-((3'-chloro-4'-fluoro-[1,1'-biphenyl]-3-yl)thio)-3-hydroxypyrimidine-2,4(1H,3H)-dione (pH and temperature not specified in the publication); Human immunodeficiency virus 1 [Wang 2018a]
- 0.000005 mM for 6-((3'-fluoro-[1,1'-biphenyl]-4-yl)thio)-3-hydroxypyrimidine-2,4(1H,3H)-dione (pH and temperature not specified in the publication); Human immunodeficiency virus 1 [Wang 2018a]
- 0.000005 mM for 6-((4'-chloro-[1,1'-biphenyl]-3-yl)thio)-3-hydroxypyrimidine-2,4(1H,3H)-dione (pH and temperature not specified in the publication); Human immunodeficiency virus 1 [Wang 2018a]
- 0.000005 mM for 6-((4'-fluoro-3'-methyl-[1,1'-biphenyl]-4-yl)thio)-3-hydroxypyrimidine-2,4(1H,3H)-dione (pH and temperature not specified in the publication); Human immunodeficiency virus 1 [Wang 2018a]
- 0.000005 mM for 6-((4'-fluoro-[1,1'-biphenyl]-3-yl)thio)-3-hydroxypyrimidine-2,4(1H,3H)-dione (pH and temperature not specified in the publication); Human immunodeficiency virus 1 [Wang 2018a]
- 0.000006 mM for 3-hydroxy-6-((4'-methoxy-[1,1'-biphenyl]-4-yl)thio)pyrimidine-2,4(1H,3H)-dione (pH and temperature not specified in the publication); Human immunodeficiency virus 1 [Wang 2018a]
- 0.000006 mM for 3-hydroxy-6-((40-methyl-[1,1'-biphenyl]-4-yl)thio)pyrimidine-2,4(1H,3H)-dione (pH and temperature not specified in the publication); Human immunodeficiency virus 1 [Wang 2018a]
- 0.000006 mM for 6-((3',5'-dimethoxy-[1,1'-biphenyl]-4-yl)thio)-3-hydroxypyrimidine-2,4(1H,3H)-dione (pH and temperature not specified in the publication); Human immunodeficiency virus 1 [Wang 2018a]
- 0.000006 mM for 6-((3'-fluoro-[1,1'-biphenyl]-3-yl)thio)-3-hydroxypyrimidine-2,4(1H,3H)-dione (pH and temperature not specified in the publication); Human immunodeficiency virus 1 [Wang 2018a]
- 0.000006 mM for 6-((4'-fluoro-[1,1'-biphenyl]-4-yl)thio)-3-hydroxypyrimidine-2,4(1H,3H)-dione (pH and temperature not specified in the publication); Human immunodeficiency virus 1 [Wang 2018a]
- 0.000007 mM for 3-hydroxy-6-((3'-(trifluoromethyl)-[1,1'-biphenyl]-3-yl)thio)pyrimidine-2,4(1H,3H)-dione (pH and temperature not specified in the publication); Human immunodeficiency virus 1 [Wang 2018a]
- 0.000007 mM for 3-hydroxy-6-((4'-(trifluoromethyl)-[1,1'-biphenyl]-3-yl)thio)pyrimidine-2,4(1H,3H)-dione (pH and temperature not specified in the publication); Human immunodeficiency virus 1 [Wang 2018a]
- 0.000007 mM for 3-hydroxy-6-(naphthalen-1-ylthio)pyrimidine-2,4(1H,3H)-dione (pH and temperature not specified in the publication); Human immunodeficiency virus 1 [Wang 2018a]
- 0.000007 mM for 6-((4'-chloro-[1,1'-biphenyl]-4-yl)thio)-3-hydroxypyrimidine-2,4(1H,3H)-dione (pH and temperature not specified in the publication); Human immunodeficiency virus 1 [Wang 2018a]
- 0.0000076 mM for 6-((3'-fluoro-4'-methoxy-[1,1'-biphenyl]-4-yl)methyl)-3-hydroxypyrimidine-2,4(1H,3H)-dione (pH and temperature not specified in the publication); Human immunodeficiency virus 1 [Wang 2018b]
- 0.0000077 mM for 6-((3'-fluoro-4'-methoxy-[1,1'-biphenyl]-3-yl)methyl)-3-hydroxypyrimidine-2,4(1H,3H)-dione (pH and temperature not specified in the publication); Human immunodeficiency virus 1 [Wang 2018b]
- 0.000008 mM for 3-hydroxy-6-((3'-(trifluoromethyl)-[1,1'-biphenyl]-4-yl)thio)pyrimidine-2,4(1H,3H)-dione (pH and temperature not specified in the publication); Human immunodeficiency virus 1 [Wang 2018a]
- 0.000008 mM for 6-((2-bromophenyl)thio)-3-hydroxypyrimidine-2,4(1H,3H)-dione (pH and temperature not specified in the publication); Human immunodeficiency virus 1 [Wang 2018a]
- 0.0000088 mM for 6-((4'-fluoro-3'-methyl-[1,1'-biphenyl]-3-yl)methyl)-3-hydroxypyrimidine-2,4(1H,3H)-dione (pH and temperature not specified in the publication); Human immunodeficiency virus 1 [Wang 2018b]
- 0.0000092 mM for 6-((2',4'-dichloro-[1,1'-biphenyl]-4-yl)methyl)-3-hydroxypyrimidine-2,4(1H,3H)-dione (pH and temperature not specified in the publication); Human immunodeficiency virus 1 [Wang 2018b]
- 0.0000094 mM for 6-((4'-chloro-3'-fluoro-[1,1'-biphenyl]-4-yl)methyl)-3-hydroxypyrimidine-2,4(1H,3H)-dione (pH and temperature not specified in the publication); Human immunodeficiency virus 1 [Wang 2018b]
- 0.00001 mM for 4-(([1,1'-biphenyl]-4-ylmethyl)amino)-1-hydroxypyrido[2,3-d]pyrimidin-2(1H)-one (in 50 mM Tris, pH 8.0, 80 mM KCl, 10 mM MgCl2, at 22°C); Human immunodeficiency virus 1 [Velthuisen 2014]
- 0.00001 mM for 6-((2-ethylphenyl)thio)-3-hydroxypyrimidine-2,4(1H,3H)-dione (pH and temperature not specified in the publication); Human immunodeficiency virus 1 [Wang 2018a]
- 0.00001 mM for 6-((4-bromophenyl)thio)-3-hydroxypyrimidine-2,4(1H,3H)-dione (pH and temperature not specified in the publication); Human immunodeficiency virus 1 [Wang 2018a]
- 0.00001 mM for 6-((4-ethylphenyl)thio)-3-hydroxypyrimidine-2,4(1H,3H)-dione (pH and temperature not specified in the publication); Human immunodeficiency virus 1 [Wang 2018a]
- 0.000011 mM for 3-hydroxy-6-((4-hydroxyphenyl)thio)pyrimidine-2,4(1H,3H)-dione (pH and temperature not specified in the publication); Human immunodeficiency virus 1 [Wang 2018a]
- 0.000011 mM for 6-((3-bromophenyl)thio)-3-hydroxypyrimidine-2,4(1H,3H)-dione (pH and temperature not specified in the publication); Human immunodeficiency virus 1 [Wang 2018a]
- 0.000011 mM for 6-((3-chlorophenyl)thio)-3-hydroxypyrimidine-2,4(1H,3H)-dione (pH and temperature not specified in the publication); Human immunodeficiency virus 1 [Wang 2018a]
- 0.000011 mM for 6-((4'-fluoro-3'-methyl-[1,1'-biphenyl]-4-yl)methyl)-3-hydroxypyrimidine-2,4(1H,3H)-dione (pH and temperature not specified in the publication); Human immunodeficiency virus 1 [Wang 2018b]
- 0.000011 mM for 6-(4-bromobenzyl)-3-hydroxypyrimidine-2,4(1H,3H)-dione (pH and temperature not specified in the publication); Human immunodeficiency virus 1 [Wang 2018b]
- 0.000012 mM for 3-hydroxy-6-((2-(trifluoromethyl)phenyl)thio)pyrimidine-2,4(1H,3H)-dione (pH and temperature not specified in the publication); Human immunodeficiency virus 1 [Wang 2018a]
- 0.000012 mM for 3-hydroxy-6-((4-methoxyphenyl)thio)pyrimidine-2,4(1H,3H)-dione (pH and temperature not specified in the publication); Human immunodeficiency virus 1 [Wang 2018a]
- 0.000012 mM for 3-hydroxy-6-((4-nitrophenyl)thio)pyrimidine-2,4(1H,3H)-dione (pH and temperature not specified in the publication); Human immunodeficiency virus 1 [Wang 2018a]
- 0.000012 mM for 6-((4'-chloro-[1,1'-biphenyl ]-3-yl)methyl)-3-hydroxypyrimidine-2,4(1H,3H)-dione (pH and temperature not specified in the publication); Human immunodeficiency virus 1 [Wang 2018b]
- 0.000012 mM for 6-((4'-fluoro-[1,1'-biphenyl]-2-yl)thio)-3-hydroxypyrimidine-2,4(1H,3H)-dione (pH and temperature not specified in the publication); Human immunodeficiency virus 1 [Wang 2018a]
- 0.000012 mM for 6-((4-chlorophenyl)thio)-3-hydroxypyrimidine-2,4(1H,3H)-dione (pH and temperature not specified in the publication); Human immunodeficiency virus 1 [Wang 2018a]
- 0.000013 mM for 3-hydroxy-6-((3-(trifluoromethyl)phenyl)thio)pyrimidine-2,4(1H,3H)-dione (pH and temperature not specified in the publication); Human immunodeficiency virus 1 [Wang 2018a]
- 0.000013 mM for 3-hydroxy-6-((3-methoxyphenyl)thio)pyrimidine-2,4(1H,3H)-dione (pH and temperature not specified in the publication); Human immunodeficiency virus 1 [Wang 2018a]
- 0.000013 mM for 3-hydroxy-6-((4'-(trifluoromethyl)-[1,1'-biphenyl]-2-yl)thio)pyrimidine-2,4(1H,3H)-dione (pH and temperature not specified in the publication); Human immunodeficiency virus 1 [Wang 2018a]
- 0.000013 mM for 6-(3-bromobenzyl)-3-hydroxypyrimidine-2,4(1H,3H)-dione (pH and temperature not specified in the publication); Human immunodeficiency virus 1 [Wang 2018b]
- 0.000014 mM for 6-((3-fluorophenyl)thio)-3-hydroxypyrimidine-2,4(1H,3H)-dione (pH and temperature not specified in the publication); Human immunodeficiency virus 1 [Wang 2018a]
- 0.000015 mM for 6-((2',4'-difluoro-[1,1'-biphenyl]-4-yl)methyl)-3-hydroxypyrimidine-2,4(1H,3H)-dione (pH and temperature not specified in the publication); Human immunodeficiency virus 1 [Wang 2018b]
- 0.000015 mM for 6-((2-fluorophenyl)thio)-3-hydroxypyrimidine-2,4(1H,3H)-dione (pH and temperature not specified in the publication); Human immunodeficiency virus 1 [Wang 2018a]
- 0.000015 mM for 6-((3'-chloro-5'-(trifluoromethyl)-[1,1'-biphenyl]-4-yl)methyl)-3-hydroxypyrimidine-2,4(1H,3H)-dione (pH and temperature not specified in the publication); Human immunodeficiency virus 1 [Wang 2018b]
- 0.000015 mM for methyl 4'-(1-hydroxy-2,6-dioxo-1,2,3,6-tetrahydropyrimidine-4-carbonyl)-[1,10-biphenyl]-4-carboxylate (pH and temperature not specified in the publication); Human immunodeficiency virus 1 [Tang 2019]
- 0.000016 mM for 1-hydroxy-4-([[4-(4-pyridinyl)phenyl]methyl]amino)pyrido[2,3-d]pyrimidin-2(1H)-one (in 50 mM Tris, pH 8.0, 80 mM KCl, 10 mM MgCl2, at 22°C); Human immunodeficiency virus 1 [Velthuisen 2014]
- 0.000016 mM for 3-hydroxy-6-(phenylthio)pyrimidine-2,4(1H,3H)-dione (pH and temperature not specified in the publication); Human immunodeficiency virus 1 [Wang 2018a]
- 0.000016 mM for 6-((3'-chloro-[1,1'-biphenyl ] - 4 -yl)methyl)-3-hydroxypyrimidine-2,4(1H,3H)-dione (pH and temperature not specified in the publication); Human immunodeficiency virus 1 [Wang 2018b]
- 0.000016 mM for 6-([1,1'-biphenyl]-3-ylmethyl)-3-hydroxypyrimidine-2,4(1H,3H)-dione (pH and temperature not specified in the publication); Human immunodeficiency virus 1 [Wang 2018b]
- 0.000016 mM for 6-([1,1'-biphenyl]-4-ylmethyl)-3-hydroxypyrimidine-2,4(1H,3H)-dione (pH and temperature not specified in the publication); Human immunodeficiency virus 1 [Wang 2018b]
- 0.000017 mM for 3-hydroxy-6-((2-methoxyphenyl)thio)pyrimidine-2,4(1H,3H)-dione (pH and temperature not specified in the publication); Human immunodeficiency virus 1 [Wang 2018a]
- 0.000017 mM for 6-([1,1'-biphenyl]-3-carbonyl)-3-hydroxypyrimidine-2,4(1H,3H)-dione (pH and temperature not specified in the publication); Human immunodeficiency virus 1 [Tang 2019]
- 0.000018 mM for 6-((3'-fluoro-[1,1'-biphenyl]-3-yl)methyl)-3-hydroxypyrimidine-2,4(1H,3H)-dione (pH and temperature not specified in the publication); Human immunodeficiency virus 1 [Wang 2018b]
- 0.000019 mM for 6-(4'-fluoro-3'-methyl-[1,10-biphenyl]-4-carbonyl)-3-hydroxypyrimidine-2,4(1H,3H)-dione (pH and temperature not specified in the publication); Human immunodeficiency virus 1 [Tang 2019]
- 0.00002 mM for 6-((3'-chloro-[1,1'-biphenyl ]-3-yl)methyl)-3-hydroxypyrimidine-2,4(1H,3H)-dione (pH and temperature not specified in the publication); Human immunodeficiency virus 1 [Wang 2018b]
- 0.000021 mM for 3-hydroxy-6-(40-methyl-[1,10-biphenyl]-4-carbonyl)pyrimidine-2,4(1H,3H)-dione (pH and temperature not specified in the publication); Human immunodeficiency virus 1 [Tang 2019]
- 0.000022 mM for 6-([1,1'-biphenyl]-4-carbonyl)-3-hydroxypyrimidine-2,4(1H,3H)-dione (pH and temperature not specified in the publication); Human immunodeficiency virus 1 [Tang 2019]
- 0.000023 mM for 6-(4'-chloro-3'-fluoro-[1,10-biphenyl]-4-carbonyl)-3-hydroxypyrimidine-2,4(1H,3H)-dione (pH and temperature not specified in the publication); Human immunodeficiency virus 1 [Tang 2019]
- 0.000024 mM for 4'-(1-hydroxy-2,6-dioxo-1,2,3,6-tetrahydropyrimidine-4-carbonyl)-[1,1'-biphenyl]-4-carbonitrile (pH and temperature not specified in the publication); Human immunodeficiency virus 1 [Tang 2019]
- 0.000025 mM for 3-hydroxy-6-((3'-(trifluoromethyl)-[1,1'-biphenyl]-4-yl)methyl)pyrimidine-2,4(1H,3H)-dione (pH and temperature not specified in the publication); Human immunodeficiency virus 1 [Wang 2018b]
- 0.000026 mM for 3-hydroxy-6-(4'-(trifluoromethyl)-[1,10-biphenyl]-4-carbonyl)pyrimidine-2,4(1H,3H)-dione (pH and temperature not specified in the publication); Human immunodeficiency virus 1 [Tang 2019]
- 0.000027 mM for 6-(4'-fluoro-[1,1'-biphenyl]-4-carbonyl)-3-hydroxypyrimidine-2,4(1H,3H)-dione (pH and temperature not specified in the publication); Human immunodeficiency virus 1 [Tang 2019]
- 0.000028 mM for 6-( (3'- fluoro-[1,1'-biphenyl]-4-yl)methyl)-3-hydroxypyrimidine-2,4(1H,3H)-dione (pH and temperature not specified in the publication); Human immunodeficiency virus 1 [Wang 2018b]
- 0.000031 mM for 3-hydroxy-6-((4-(trifluoromethyl)phenyl)thio)pyrimidine-2,4(1H,3H)-dione (pH and temperature not specified in the publication); Human immunodeficiency virus 1 [Wang 2018a]
- 0.000031 mM for methyl 4-(1-hydroxy-2,6-dioxo-1,2,3,6-tetrahydropyrimidine-4-carbonyl)benzoate (pH and temperature not specified in the publication); Human immunodeficiency virus 1 [Tang 2019]
- 0.000032 mM for 4-([1,1'-biphenyl]-4-ylamino)-1-hydroxypyrido[2,3-d]pyrimidin-2(1H)-one (in 50 mM Tris, pH 8.0, 80 mM KCl, 10 mM MgCl2, at 22°C); Human immunodeficiency virus 1 [Velthuisen 2014]
- 0.000033 mM for 3-hydroxy-6-(p-tolylthio)pyrimidine-2,4(1H,3H)-dione (pH and temperature not specified in the publication); Human immunodeficiency virus 1 [Wang 2018a]
- 0.000037 mM for 3-hydroxy-6-((3'-(trifluoromethyl)-[1,1'-biphenyl]-3-yl)methyl)pyrimidine-2,4(1H,3H)-dione (pH and temperature not specified in the publication); Human immunodeficiency virus 1 [Wang 2018b]
- 0.000037 mM for 6-((4-fluorophenyl)thio)-3-hydroxypyrimidine-2,4(1H,3H)-dione (pH and temperature not specified in the publication); Human immunodeficiency virus 1 [Wang 2018a]
- 0.000038 mM for 6-((3'-chloro-5'-(trifluoromethyl)-[1,1'-biphenyl]-3-yl)methyl)-3-hydroxypyrimidine-2,4(1H,3H)-dione (pH and temperature not specified in the publication); Human immunodeficiency virus 1 [Wang 2018b]
- 0.000039 mM for 3-hydroxy-6-((4'-(trifluoromethyl)-[1,1'-biphenyl]-4-yl)thio)pyrimidine-2,4(1H,3H)-dione (pH and temperature not specified in the publication); Human immunodeficiency virus 1 [Wang 2018a]
- 0.000045 mM for 4-[[4'-(aminomethyl)biphenyl-4-yl]methyl]-1-hydroxy-1,8-naphthyridin-2(1H)-one (pH and temperature not specified in the publication); Human immunodeficiency virus 1 [Ilina 2012]
- 0.000047 mM for 3-hydroxy-6-((4'-(trifluoromethyl)-[1,1'-biphenyl]-4-yl)methyl)pyrimidine-2,4(1H,3H)-dione (pH and temperature not specified in the publication); Human immunodeficiency virus 1 [Wang 2018b]
- 0.00005 mM for 1-hydroxy-4-[[4-(4-morpholinyl)phenyl]amino]pyrido[2,3-d]pyrimidin-2(1H)-one (in 50 mM Tris, pH 8.0, 80 mM KCl, 10 mM MgCl2, at 22°C); Human immunodeficiency virus 1 [Velthuisen 2014]
- 0.000061 mM for 2-hydroxy-4-methoxycarbonylisoquinoline-1,3(2H, 4H)-dione (pH and temperature not specified in the publication); Human immunodeficiency virus 1 [Ilina 2012]
- 0.000061 mM for 2-hydroxy-4-methoxycarbonylisoquinoline-1,3(2H,4H)-dione (pH 8.0, 37°C); Moloney murine leukemia virus [Billamboz 2011b]
- 0.000063 mM for 6-(3',5'-dimethyl-[1,10-biphenyl]-4-carbonyl)-3-hydroxypyrimidine-2,4(1H,3H)-dione (pH and temperature not specified in the publication); Human immunodeficiency virus 1 [Tang 2019]
- 0.00007 mM for 5-bromo-6-((4-bromophenyl)thio)-3-hydroxypyrimidine-2,4(1H,3H)-dione (pH and temperature not specified in the publication); Human immunodeficiency virus 1 [Wang 2018a]
- 0.00007 mM for beta-thujaplicinol (mutant enzyme Y501A, at pH 7.8 and 37°C); Human immunodeficiency virus 1 [Corona 2014]
- 0.000074 mM for 6-(3',4'-dimethoxy-[1,10-biphenyl]-4-carbonyl)-3-hydroxypyrimidine-2,4(1H,3H)-dione (pH and temperature not specified in the publication); Human immunodeficiency virus 1 [Tang 2019]
- 0.000079 mM for 1-hydroxy-4-((4-(pyridin-4-yl)phenyl)amino)pyrido[2,3-d]pyrimidin-2(1H)-one (in 50 mM Tris, pH 8.0, 80 mM KCl, 10 mM MgCl2, at 22°C); Human immunodeficiency virus 1 [Velthuisen 2014]
- 0.000081 mM for 3-hydroxy-6-(4-(trifluoromethyl)benzoyl)pyrimidine-2,4(1H,3H)-dione (pH and temperature not specified in the publication); Human immunodeficiency virus 1 [Tang 2019]
- 0.000085 mM for 6-((2',4'-bis(trifluoromethyl)-[1,1'-biphenyl]-4-yl)methyl)-3-hydroxypyrimidine-2,4(1H,3H)-dione (pH and temperature not specified in the publication); Human immunodeficiency virus 1 [Wang 2018b]
- 0.000085 mM for 6-(4-fluorobenzoyl)-3-hydroxypyrimidine-2,4(1H,3H)-dione (pH and temperature not specified in the publication); Human immunodeficiency virus 1 [Tang 2019]
- 0.00009 mM for 6-(3,5-dimethylbenzoyl)-3-hydroxypyrimidine-2,4(1H,3H)-dione (pH and temperature not specified in the publication); Human immunodeficiency virus 1 [Tang 2019]
- 0.00009 mM for 6-([1,1'-biphenyl]-4-ylthio)-3-hydroxypyrimidine-2,4(1H,3H)-dione (pH and temperature not specified in the publication); Human immunodeficiency virus 1 [Wang 2018a]
- 0.00009 mM for beta-thujaplicinol (mutant enzyme N474A, at pH 7.8 and 37°C); Human immunodeficiency virus 1 [Corona 2014]
- 0.000093 mM for 3-hydroxy-6-(4-methylbenzoyl)pyrimidine-2,4(1H,3H)-dione (pH and temperature not specified in the publication); Human immunodeficiency virus 1 [Tang 2019]
- 0.0001 mM for 1-hydroxy-4-([[4-(4-morpholinyl)phenyl]methyl]amino)pyrido[2,3-d]pyrimidin-2(1H)-one (in 50 mM Tris, pH 8.0, 80 mM KCl, 10 mM MgCl2, at 22°C); Human immunodeficiency virus 1 [Velthuisen 2014]
- 0.0001 mM for 3'-[(E)-[2-(3,4,5-trihydroxybenzoyl)hydrazinylidene]methyl]biphenyl-4-carboxylic acid (pH and temperature not specified in the publication); Human immunodeficiency virus 1 [Ilina 2012]
- 0.00011 mM for ethyl 1,4-dihydroxy-2-oxo-1,2-dihydro-1,8-naphthyridine-3-carboxylate (pH and temperature not specified in the publication); Human immunodeficiency virus 1 [Ilina 2012]
- 0.00012 mM for 2-hydroxyisoquinoline-1,3(2H,4H)-dione; Human immunodeficiency virus 1 [Kirschberg 2009]
- 0.00012 mM for 6-((4-bromophenyl)thio)-3-hydroxy-5-iodopyrimidine-2,4(1H,3H)-dione (pH and temperature not specified in the publication); Human immunodeficiency virus 1 [Wang 2018a]
- 0.00013 mM for 6-[1-(4-fluorophenyl)methyl-1H-pyrrol-2-yl]-2,4-dioxo-5-hexenoic acid ethyl ester (pH and temperature not specified in the publication); Human immunodeficiency virus 1 [Ilina 2012]
- 0.00015 mM for 3-hydroxy-6-((3'-methoxy-[1,1'-biphenyl]-4-yl)amino)-pyrimidine-2,4(1H,3H)-dione (enzyme activity reaction with substrate HTS-1, pH and temperature not specified in the publication); Human immunodeficiency virus 1 [Tang 2016]
- 0.00015 mM for beta-thujaplicinol (mutant enzyme R448A, at pH 7.8 and 37°C); Human immunodeficiency virus 1 [Corona 2014]
- 0.000158 mM for 4-[[(4-fluorophenyl)methyl]amino]-1-hydroxypyrido[2,3-d]pyrimidin-2(1H)-one (in 50 mM Tris, pH 8.0, 80 mM KCl, 10 mM MgCl2, at 22°C); Human immunodeficiency virus 1 [Velthuisen 2014]
- 0.00017 mM for 2-[(2-bromo-5-chloro-1-benzothiophen-3-yl)methyl]-5,6-dihydroxypyrimidine-4-carboxylic acid (pH and temperature not specified in the publication); Human immunodeficiency virus 1 [Ilina 2012]
- 0.000176 mM for beta-thujaplicinol (pH 8.0, 37°C, purified recombinant mutant p51-G-TCR construct); Human immunodeficiency virus 1 [Farias 2011]
- 0.00018 mM for 3-hydroxy-6-((4'-hydroxy-[1,1'-biphenyl]-4-yl)amino)pyrimidine-2,4(1H,3H)-dione (enzyme activity reaction with substrate HTS-1, pH and temperature not specified in the publication); Human immunodeficiency virus 1 [Tang 2016]
- 0.000186 mM for ARK-2452 (pH 8.0, 37°C, purified recombinant mutant p51-G-TCR construct); Human immunodeficiency virus 1 [Farias 2011]
- 0.00019 mM for 6-((3',5'-dimethoxy-[1,1'-biphenyl]-4-yl)amino)-3-hydroxypyrimidine-2,4(1H,3H)-dione (enzyme activity reaction with substrate HTS-1, pH and temperature not specified in the publication); Human immunodeficiency virus 1 [Tang 2016]
- 0.00019 mM for beta-thujaplicinol (mutant enzyme Q475A, at pH 7.8 and 37°C); Human immunodeficiency virus 1 [Corona 2014]
- 0.0002 mM for 1-hydroxy-4-((4-(morpholinomethyl)phenyl)amino)pyrido[2,3-d]pyrimidin-2(1H)-one (in 50 mM Tris, pH 8.0, 80 mM KCl, 10 mM MgCl2, at 22°C); Human immunodeficiency virus 1 [Velthuisen 2014]
- 0.0002 mM for 1-hydroxy-4-([[3-(4-morpholinyl)phenyl]methyl]amino)pyrido[2,3-d]pyrimidin-2(1H)-one (in 50 mM Tris, pH 8.0, 80 mM KCl, 10 mM MgCl2, at 22°C); Human immunodeficiency virus 1 [Velthuisen 2014]
- 0.0002 mM for 3-hydroxy-6-((4'-methoxy-[1,1'-biphenyl]-3-yl)amino)-pyrimidine-2,4(1H,3H)-dione (enzyme activity reaction with substrate HTS-1, pH and temperature not specified in the publication); Human immunodeficiency virus 1 [Tang 2016]
- 0.0002 mM for 4-([[4-benzyl-5-(thiophen-2-yl)-4H-1,2,4-triazol-3-yl]sulfanyl]methyl)pyridine (pH and temperature not specified in the publication); Human immunodeficiency virus 1 [Ilina 2012]
- 0.0002 mM for 6-((4'-fluoro-[1,1'-biphenyl]-3-yl)amino)-3-hydroxypyrimidine-2,4(1H,3H)-dione (enzyme activity reaction with substrate HTS-1, pH and temperature not specified in the publication); Human immunodeficiency virus 1 [Tang 2016]
- 0.00022 mM for 3-hydroxy-6-((3'-hydroxy-[1,1'-biphenyl]-4-yl)amino)pyrimidine-2,4(1H,3H)-dione (enzyme activity reaction with substrate HTS-1, pH and temperature not specified in the publication); Human immunodeficiency virus 1 [Tang 2016]
- 0.00022 mM for 6-((4'-chloro-[1,1'-biphenyl]-3-yl)amino)-3-hydroxypyrimidine-2,4(1H,3H)-dione (enzyme activity reaction with substrate HTS-1, pH and temperature not specified in the publication); Human immunodeficiency virus 1 [Tang 2016]
- 0.00022 mM for 6-[(4'-chloro[1,1'-biphenyl]-3-yl)amino]-3-hydroxypyrimidine-2,4(1H,3H)-dione (pH and temperature not specified in the publication); Human immunodeficiency virus 1 [Wang 2018b]
- 0.00022 mM for beta-thujaplicinol (mutant enzyme R557A, at pH 7.8 and 37°C); Human immunodeficiency virus 1 [Corona 2014]
- 0.00024 mM for 2-(2-ethanesulfonyl-1-hydroxy-1-methyl-ethyl)-5,7-dihydroxy-9-methyl-1,2,3,4-tetrahydrobenzocyclohepten-6-one (pH 8.0, 37°C); Human immunodeficiency virus 1 [Chung 2011]
- 0.00024 mM for 3-hydroxy-6-((2'-hydroxy-[1,1'-biphenyl]-4-yl)amino)pyrimidine-2,4(1H,3H)-dione (enzyme activity reaction with substrate HTS-1, pH and temperature not specified in the publication); Human immunodeficiency virus 1 [Tang 2016]
- 0.00025 mM for 3-hydroxy-6-((3'-methoxy-[1,1'-biphenyl]-4-yl)amino)-pyrimidine-2,4(1H,3H)-dione (enzyme activity reaction with substrate HTS-2, pH and temperature not specified in the publication); Human immunodeficiency virus 1 [Tang 2016]
- 0.00025 mM for 3-hydroxy-6-((3'-methoxy-[1,1'-biphenyl]-4-yl)amino)-pyrimidine-2,4(1H,3H)-dione (enzyme activity reaction with substrate HTS-3, pH and temperature not specified in the publication); Human immunodeficiency virus 1 [Tang 2016]
- 0.00025 mM for 3-hydroxy-6-((4'-methoxy-[1,1'-biphenyl]-3-yl)amino)-pyrimidine-2,4(1H,3H)-dione (enzyme activity reaction with substrate HTS-1, pH and temperature not specified in the publication); Human immunodeficiency virus 1 [Tang 2016]
- 0.00025 mM for 6-((3',5'-dimethoxy-[1,1'-biphenyl]-4-yl)amino)-3-hydroxypyrimidine-2,4(1H,3H)-dione (enzyme activity reaction with substrate HTS-3, pH and temperature not specified in the publication); Human immunodeficiency virus 1 [Tang 2016]
- 0.00025 mM for 6-[([1,1'-biphenyl]-4-yl)amino]-3-hydroxypyrimidine-2,4(1H,3H)-dione (pH and temperature not specified in the publication); Human immunodeficiency virus 1 [Wang 2018b]
- 0.000257 mM for beta-thujaplicinol (pH 8.0, 37°C, purified recombinant wild-type HIV-1 reverse transcriptase RNase H); Human immunodeficiency virus 1 [Farias 2011]

References:
[Allen 1996] Allen, S.; Krawczyk, S.; McGee, L.; Bischofberger, N.; Mulato, A.; Cherrington, J. Inhibition of HIV-1 RNase H activity by nucleotide dimers and monomers (1996), Antiviral Chem. Chemother., 7, 37-45.
[Moelling 1989] Moelling, K.; Schulze, T.; Diringer, H. Inhibition of human immunodeficiency virus type 1 RNase H by sulfated polyanions (1989), J. Virol., 63, 5489-5491.
[Goedken 1999] Goedken, E.R.; Marqusee, S. Metal binding and activation of the ribonuclease H domain from Moloney murine leukemia virus (1999), Protein Eng., 12, 975-980.
[Temiz 2002] Temiz, N.; Bahar, I. Inhibitor binding alters the directions of domain motions in HIV-1 reverse transcriptase (2002), Proteins Struct. Funct. Genet., 49, 61-70.
[Di Grandi 2010] Di Grandi, M.; Olson, M.; Prashad, A.S.; Bebernitz, G.; Luckay, A.; Mullen, S.; Hu, Y.; Krishnamurthy, G.; Pitts, K.; OConnell, J. Small molecule inhibitors of HIV RT Ribonuclease H (2010), Bioorg. Med. Chem. Lett., 20, 398-402.
[Kirschberg 2009] Kirschberg, T.A.; Balakrishnan, M.; Squires, N.H.; Barnes, T.; Brendza, K.M.; Chen, X.; Eisenberg, E.J.; Jin, W.; Kutty, N.; Leavitt, S.; Liclican, A.; Liu, Q.; Liu, X.; Mak, J.; Perry, J.K.; Wang, M.; Watkins, W.J.; Lansdon, E.B. RNase H active site inhibitors of human immunodeficiency virus type 1 reverse transcriptase: design, biochemical activity, and structural information (2009), J. Med. Chem., 52, 5781-5784.
[Himmel 2009] Himmel, D.M.; Maegley, K.A.; Pauly, T.A.; Bauman, J.D.; Das, K.; Dharia, C.; Clark, A.D.; Ryan, K.; Hickey, M.J.; Love, R.A.; Hughes, S.H.; Bergqvist, S.; Arnold, E. Structure of HIV-1 reverse transcriptase with the inhibitor beta-thujaplicinol bound at the RNase H active site (2009), Structure, 17, 1625-1635.
[Farias 2011] Farias, R.V.; Vargas, D.A.; Castillo, A.E.; Valenzuela, B.; Cote, M.L.; Roth, M.J.; Leon, O. Expression of an Mg2+-dependent HIV-1 RNase H construct for drug screening (2011), Antimicrob. Agents Chemother., 55, 4735-4741.
[Esposito 2011] Esposito, F.; Kharlamova, T.; Distinto, S.; Zinzula, L.; Cheng, Y.C.; Dutschman, G.; Floris, G.; Markt, P.; Corona, A.; Tramontano, E. Alizarine derivatives as new dual inhibitors of the HIV-1 reverse transcriptase-associated DNA polymerase and RNase H activities effective also on the RNase H activity of non-nucleoside resistant reverse transcriptases (2011), FEBS J., 278, 1444-1457.
[Biondi 2010] Biondi, M.J.; Beilhartz, G.L.; McCormick, S.; Goette, M. N348I in HIV-1 reverse transcriptase can counteract the nevirapine-mediated bias toward RNase H cleavage during plus-strand initiation (2010), J. Biol. Chem., 285, 26966-26975.
[Billamboz 2011b] Billamboz, M.; Bailly, F.; Lion, C.; Touati, N.; Vezin, H.; Calmels, C.; Andreola, M.; Christ, F.; Debyser, Z.; Cotelle, P. Magnesium chelating 2-hydroxyisoquinoline-1,3(2H, 4H)-diones, as inhibitors of HIV-1 integrase and/or the HIV-1 reverse transcriptase ribonuclease H domain: Discovery of a novel selective inhibitor of the ribonuclease H function (2011), J. Med. Chem., 54, 1812-1824.
[Chung 2011] Chung, S.; Himmel, D.; Jiang, J.; Wojtak, K.; Bauman, J.; Rausch, J.; Wilson, J.; Beutler, J.; Thomas, C.; Arnold, E.; Le Grice, S. Synthesis, activity, and structural analysis of novel alpha-hydroxytropolone inhibitors of human immunodeficiency virus reverse transcriptase-associated ribonuclease H (2011), J. Med. Chem., 54, 4462-4473.
[Su 2010] Su, H.P.; Yan, Y.; Prasad, G.S.; Smith, R.F.; Daniels, C.L.; Abeywickrema, P.D.; Reid, J.C.; Loughran, H.M.; Kornienko, M.; Sharma, S.; Grobler, J.A.; Xu, B.; Sardana, V.; Allison, T.J.; Williams, P.D.; Darke, P.L.; Hazuda, D.J.; Munshi, S. Structural basis for the inhibition of RNase H activity of HIV-1 reverse transcriptase by RNase H active site-directed inhibitors (2010), J. Virol., 84, 7625-7633.
[Delviks-Frankenberry 2010] Delviks-Frankenberry, K.A.; Nikolenko, G.N.; Pathak, V.K. The connection between HIV drug resistance and RNase H (2010), Viruses, 2, 1476-1503.
[Singh 2010] Singh, K.; Marchand, B.; Kirby, K.; Michailidis, E.; Sarafianos, S. Structural aspects of drug resistance and inhibition of HIV-1 reverse transcriptase (2010), Viruses, 2, 606-638.
[Beilhartz 2010] Beilhartz, G.; Goette, M. HIV-1 ribonuclease H: structure, catalytic mechanism and inhibitors (2010), Viruses, 2, 900-926.
[Corona 2014] Corona, A.; Di Leva, F.S.; Thierry, S.; Pescatori, L.; Cuzzucoli Crucitti, G.; Subra, F.; Delelis, O.; Esposito, F.; Rigogliuso, G.; Costi, R.; Cosconati, S.; Novellino, E.; Di Santo, R.; Tramontano, E. Identification of highly conserved residues involved in inhibition of HIV-1 RNase H function by diketo acid derivatives (2014), Antimicrob. Agents Chemother., 58, 6101-6110.
[Ilina 2012] Ilina, T.; Labarge, K.; Sarafianos, S.G.; Ishima, R.; Parniak, M.A. Inhibitors of HIV-1 reverse transcriptase-associated ribonuclease H activity (2012), Biology, 1, 521-541.
[Velthuisen 2014] Velthuisen, E.J.; Johns, B.A.; Gerondelis, P.; Chen, Y.; Li, M.; Mou, K.; Zhang, W.; Seal, J.W.; Hightower, K.E.; Miranda, S.R.; Brown, K.; Leesnitzer, L. Pyridopyrimidinone inhibitors of HIV-1 RNase H (2014), Eur. J. Med. Chem., 83, 609-616.
[Costi 2014] Costi, R.; Metifiot, M.; Chung, S.; Cuzzucoli Crucitti, G.; Maddali, K.; Pescatori, L.; Messore, A.; Madia, V.N.; Pupo, G.; Scipione, L.; Tortorella, S.; Di Leva, F.S.; Cosconati, S.; Marinelli, L.; Novellino, E.; Le Grice, S.F.; Corona, A.; Pommier, Y.; Marchand, C.; Di Santo, R. Basic quinolinonyl diketo acid derivatives as inhibitors of HIV integrase and their activity against RNase H function of reverse transcriptase (2014), J. Med. Chem., 57, 3223-3234.
[Corona 2016] Corona, A.; Desantis, J.; Massari, S.; Distinto, S.; Masaoka, T.; Sabatini, S.; Esposito, F.; Manfroni, G.; Maccioni, E.; Cecchetti, V.; Pannecouque, C.; Le Grice, S.; Tramontano, E.; Tabarrini, O. Studies on cycloheptathiophene-3-carboxamide derivatives as allosteric HIV-1 ribonuclease H inhibitors (2016), ChemMedChem, 11, 1709-1720 .
[Wang 2018a] Wang, L.; Tang, J.; Huber, A.D.; Casey, M.C.; Kirby, K.A.; Wilson, D.J.; Kankanala, J.; Xie, J.; Parniak, M.A.; Sarafianos, S.G.; Wang, Z. 6-Arylthio-3-hydroxypyrimidine-2,4-diones potently inhibited HIV reverse transcriptase-associated RNase H with antiviral activity (2018), Eur. J. Med. Chem., 156, 652-665 .
[Wang 2018b] Wang, L.; Tang, J.; Huber, A.D.; Casey, M.C.; Kirby, K.A.; Wilson, D.J.; Kankanala, J.; Parniak, M.A.; Sarafianos, S.G.; Wang, Z. 6-Biphenylmethyl-3-hydroxypyrimidine-2,4-diones potently and selectively inhibited HIV reverse transcriptase-associated RNase H (2018), Eur. J. Med. Chem., 156, 680-691 .
[Tang 2019] Tang, J.; Do, H.T.; Huber, A.D.; Casey, M.C.; Kirby, K.A.; Wilson, D.J.; Kankanala, J.; Parniak, M.A.; Sarafianos, S.G.; Wang, Z. Pharmacophore-based design of novel 3-hydroxypyrimidine-2,4-dione subtypes as inhibitors of HIV reverse transcriptase-associated RNase H tolerance of a nonflexible linker (2019), Eur. J. Med. Chem., 166, 390-399 .
[Tang 2016] Tang, J.; Liu, F.; Nagy, E.; Miller, L.; Kirby, K.A.; Wilson, D.J.; Wu, B.; Sarafianos, S.G.; Parniak, M.A.; Wang, Z. 3-Hydroxypyrimidine-2,4-diones as selective active site inhibitors of HIV reverse transcriptase-associated RNase H design, synthesis, and biochemical evaluations (2016), J. Med. Chem., 59, 2648-2659 .
[Boyer 2018] Boyer, P.L.; Smith, S.J.; Zhao, X.Z.; Das, K.; Gruber, K.; Arnold, E.; Burke, T.R.; Hughes, S.H. Developing and evaluating inhibitors against the RNase H active site of HIV-1 reverse transcriptase (2018), J. Virol., 92, e02203-17 .
[Murelli 2016] Murelli, R.P.; D'Erasmo, M.P.; Hirsch, D.R.; Meck, C.; Masaoka, T.; Wilson, J.A.; Zhang, B.; Pal, R.K.; Gallicchio, E.; Beutler, J.A.; Le Grice, S.F. Synthetic alpha-hydroxytropolones as inhibitors of HIV reverse transcriptase ribonuclease H activity (2016), MedChemComm, 7, 1783-1788 .
[Ngoutane Mfopa 2018] Ngoutane Mfopa, A.; Corona, A.; Eloh, K.; Tramontano, E.; Frau, A.; Boyom, F.F.; Caboni, P.; Tocco, G. Uvaria angolensis as a promising source of inhibitors of HIV-1 RT-associated RNA-dependent DNA polymerase and RNase H functions (2018), Nat. Prod. Res., 32, 640-647 .
[Figiel 2017] Figiel, M.; Krepl, M.; Poznanski, J.; Golab, A.; Sponer, J.; Nowotny, M. Coordination between the polymerase and RNase H activity of HIV-1 reverse transcriptase (2017), Nucleic Acids Res., 45, 3341-3352 .